Bbs10 mouse PMID:36125046
GO-CAM causal activity model. Organism: Mus musculus.
Gene products: Bbs10

Activities:
1. activity of Bbs10 [PMID 36125046]
   is causally upstream of or within retinal rod cell differentiation [PMID 36125046]
2. activity of Bbs10 [PMID 36125046]
   is causally upstream of or within retinal cone cell differentiation [PMID 36125046]
3. activity of Bbs10 [PMID 36125046]
   is causally upstream of or within visual perception [PMID 36125046]